The regulation of muscle phenotypes by MSTNDel73C mutation with FGF5 knockout
A MSTNDel73C mutation with FGF5 knockout sheep by CRISPR/Cas9 promotes skeletal muscle myofiber hyperplasia. Ming-Ming Chen, et al. eLife. 2024 Oct 04;12(NA). PMC11452178, F9

The MSTNDel73C mutation with FGF5 knockout mediated the activation of FOSL1 via MEK-ERK-FOSL1 axis. The activated FOSL1 promotes skeletal muscle satellite cell proliferation and inhibits myogenic differentiation by inhibiting the expression of MyoD1, and resulting in fusion to form smaller myotubes. In addition, activated ERK1/2 may inhibit the secondary fusion of myotubes by Ca2+-dependent CaMKII activation pathway, leading to myoblasts fusion to form smaller myotubes

Candidate Homo sapiens genes, from OCR of the figure and alias matching: MSTN, FOSL1, MYOD1, MYMK, MYMX
